MONOMER-12955 (cpd27458) in ModelSEED biochemistry

Synonyms: an IPNV structural polyprotein pVP2-VP4-VP3

MetaCyc MONOMER-12955

Consumed in:
- MONOMER-12955 <=> MONOMER-12956 + MONOMER-12957 + MONOMER-12958 (rxn18086, EC 3.4.21.115)
- H2O + MONOMER-12955 <=> MONOMER-12956 + MONOMER-12957 + MONOMER-12958 (rxn46174, EC 3.4.21.115)